Kinetic measurements of one enzymatic reaction
Arabidopsis thaliana: In phosphorous-containing anhydrides (EC 3.6.1), NUDT1 (Q9CA40). Source: A nudix enzyme removes pyrophosphate from dihydroneopterin triphosphate in the folate synthesis pathway of bacteria and plants (PMID 15611104).
  - forward direction; cofactor Mg2+
Escherichia coli: GTP cyclohydrolase II (EC 3.5.4.25), ribA (P0A7I7). Source: Biosynthesis of riboflavin. Single turnover kinetic analysis of GTP cyclohydrolase II (PMID 11553632).
  - forward direction
Escherichia coli: 8-oxo-dGTP diphosphatase (EC 3.6.1.55), mutT (P08337). Source: Multiple enzyme activities of Escherichia coli MutT protein for sanitization of DNA and RNA precursor pools (PMID 15850400).
  - forward direction; cofactor Mg2+; rate law Michaelis-Menten; recombinant; pH 8, 30 °C; Vmax 0.0004 mol s^-1 g^-1, Vmax/Km(GTP) 0.3833 l g^-1 s^-1, concentration(GTP) 0.0001 to 0.005 M, Km(GTP) 0.001 M, concentration(Mg2+) 0.008 M
Methanocaldococcus jannaschii: nucleoside-triphosphate diphosphatase (EC 3.6.1.9), MJ0226 (Q57679). Source: Structure-based identification of a novel NTPase from Methanococcus jannaschii (PMID 10404228).
  - forward direction; recombinant; pH 7.6, 80 °C; Km(GTP) 0.00111 M, kcat/Km(GTP) 8.766e+04 M^-1 s^-1, concentration(unknown compound) 0.0001558 M, kcat 97.65 s^-1
Mus musculus: nucleoside-triphosphate diphosphatase (EC 3.6.1.9), Enpp1 (P06802). Source: Crystal structure of Enpp1, an extracellular glycoprotein involved in bone mineralization and insulin signaling (PMID 23027977).
  - forward direction; recombinant; pH 9, 37 °C; concentration(GTP) 0 to 0.005 M, Km(GTP) 0.0042 M, kcat 820 s^-1
Mycobacterium smegmatis: ATP diphosphatase (EC 3.6.1.8).
  - forward direction; rate law Michaelis-Menten; recombinant; pH 9.6, 37 °C; Km(GTP) 0.0009 ± 0.0001 M, concentration(unknown compound) 0.05 mg/ml, concentration(Mg2+) 0.005 M, concentration(GTP) 0.0001 to 0.002 M, Vmax 5.167e-05 ± 3.333e-06 mol s^-1 g^-1, kcat/Km(GTP) 2117 M^-1 s^-1, kcat 1.917 ± 0.1033 s^-1
Mycobacterium tuberculosis: ATP diphosphatase (EC 3.6.1.8).
  - forward direction; rate law Michaelis-Menten; recombinant; pH 9.6, 37 °C; kcat/Km(GTP) 2317 M^-1 s^-1, Km(GTP) 0.0004 ± 0.0001 M, concentration(unknown compound) 0.05 mg/ml, Vmax 2.5e-05 ± 1.667e-06 mol s^-1 g^-1, concentration(Mg2+) 0.005 M, kcat 0.92 ± 0.05167 s^-1, concentration(GTP) 0.0001 to 0.002 M
  - forward direction; rate law Michaelis-Menten; recombinant; pH 9.6, 37 °C; kcat/Km(GTP) 2233 M^-1 s^-1, Vmax 3.833e-05 ± 3.333e-06 mol s^-1 g^-1, Km(GTP) 0.0006 ± 0.0001 M, concentration(GTP) 0.0001 to 0.002 M, concentration(Mg2+) 0.02 M, concentration(unknown compound) 0.05 mg/ml, kcat 1.425 ± 0.1067 s^-1
  - forward direction; rate law Activation; recombinant; pH 9.6, 37 °C; Activation constant(Mg2+) 0.0028 ± 0.0003 M, concentration(GTP) 0.0005 M, concentration(unknown compound) 0.05 mg/ml, concentration(Mg2+) 0 to 0.04 M
Mycobacterium tuberculosis: ATP diphosphatase (EC 3.6.1.8), mazG (P96379). Source: Mycobacterial MazG is a novel NTP pyrophosphohydrolase involved in oxidative stress response (PMID 20529853).
  - forward direction; activated by Mg2+; kcat/Km(GTP) 166.7 M^-1 s^-1, Vmax 1.333e-06 ± 1.667e-07 mol s^-1 g^-1, concentration(Enzyme) 0.05 mg/ml, kcat 0.04667 ± 0.003333 s^-1, Km(GTP) 0.0003 ± 0.0001 M, concentration(Mg2+) 0.005 M, concentration(GTP) 0.0001 to 0.002 M

Reaction: H2O + GTP <-> Diphosphate + GMP (SABIO-RK)